Organism: Bacillus subtilis 168
Source: DBTBS 4.1

Genes; Synonyms; Direction; Genome position; function, COG ID and conserved groups, where given
sunT; yolH; -; 2267346..2269463; COG2274V
bdbA; yolI; -; 2266936..2267349; COG3118O
yolJ; -; 2265668..2266936; COG0463M
bdbB; yolK; -; 2265225..2265671; COG1495O
Operon evidence: Northern blotting (4.3 kb transcript)
Reference: Serizawa M, et al. (2005)
Comments:
Binding factor
Regulation; Location; Absolute position; Binding seq.(cis-element); Experimental evidence
Rok; Negative; ND; ND; ND
Albano M, et al. (2005): RG AR DB
YvrH; Positive; ND; ND; ND
Serizawa M, et al. (2005): NB DB AR
Terminator sequence; Absolute position; Position from stop codon; Free energy [kcal/mol]
Downstream of
TTACACAGGTAATCCGAAAAAAGCTATTTAAACAAGTTCTCTTTTTTTAGAACTTGTTTTTGTTTTTTTCC >>>>>>>>>>>>>>>>>>>>>>>> <<<<<<<<<<<<<<<<<<<<<<<
bdbB

Regulated operon: sunT-bdbA-yolJ-bdbB
